Caption: Mechanism of chemokine (C-X-C motif) receptor 7 in angiogenesis of hepatocellular carcinoma. Chemokine (C-X-C motif) receptor 7 (CXCR7) activation promotes angiogenesis by regulating vascular endothelial growth factor and galectin-3 in hepatocellular carcinoma via the mitogen-activated protein kinases signaling pathway. This process occurs through activating the also known as Protein Kinase B signaling pathway, and the expression of also known as Protein Kinase B target proteins, including human tumor necrosis factor-alpha, interleukin-6, and interleukin-8, is also induced by CXCR7; CXCR7 can promote tumor endothelial cells migration and invasion in hepatocellular carcinomas by phosphorylated serial advanced technology attachment 3 at Tyr705 to influence the signaling pathway and its downstream genes matrix metalloproteinase 2 and vascular endothelial growth factor. CXCR7: Chemokine (C-X-C motif) receptor 7; VEGF: Vascular endothelial growth factor; MAPK: Mitogen-activated protein kinases; Akt: Also known as Protein Kinase B, PKB; TNFα: Human tumor necrosis factor-alpha; IL-6: Interleukin-6; IL-8: Interleukin-8; TEC: Tumor endothelial cells; STAT3: Serial advanced technology attachment 3; MMP-2: Matrix metalloproteinase 2; VEGF: Vascular endothelial growth factor.
Paper: Functions and mechanisms of chemokine receptor 7 in tumors of the digestive system. Qi Xin, et al. World J Clin Cases. 2020 Jun 26;8(12):2448-2463. PMC7322425, F3
Pathway figure: Chemokine (C-X-C motif) receptor 7 in angiogenesis of hepatocellular carcinoma
